RHEA:12869: (4S)-limonene synthase

Enzyme classification: EC 4.2.3.16, (4S)-limonene synthase
Equation: (2E)-geranyl diphosphate = (4S)-limonene + diphosphate
Left side:
- (2E)-geranyl diphosphate [geranyl diphosphate(3−)]: CHEBI:58057; formula C10H17O7P2, charge -3; SMILES CC(C)=CCC/C(C)=C/COP(=O)([O-])OP(=O)([O-])[O-]
Right side:
- (4S)-limonene: CHEBI:15383; formula C10H16, charge 0; SMILES C=C(C)[C@@H]1CC=C(C)CC1
- diphosphate [diphosphate(3−)]: CHEBI:33019; formula HO7P2, charge -3; SMILES O=P([O-])([O-])OP(=O)([O-])O
Reaction SMILES (left to right): CC(C)=CCC/C(C)=C/COP(=O)([O-])OP(=O)([O-])[O-]>>[H][C@@]1(C(=C)C)CC=C(C)CC1.O=P([O-])([O-])OP(=O)([O-])O
Status: approved, chemically balanced.
Gene Ontology function: GO:0050552 (4S)-limonene synthase activity
Cross-references: MetaCyc 4.2.3.16-RXN; KEGG R02013
Specific form of: (2E)-geranyl diphosphate = limonene + diphosphate (RHEA:68640)

Enzymes curated in Swiss-Prot (16 proteins, 7 organisms):
- Abies grandis (Grand fir) (Pinus grandis): ag10, Limonene synthase, chloroplastic (O22340); ag11, Limonene/alpha-pinene synthase, chloroplastic (Q9M7C9; experimental; PMID:10441373)
- Cannabis sativa (Hemp) (Marijuana): TPS8FN, Valencene synthase TPS8FN (A0A1V0QSF3; physiological direction left-to-right; experimental; PMID:28355238); TPS7FN, Delta-selinene synthase TPS7FN (A0A1V0QSF6; physiological direction left-to-right; experimental; PMID:28355238); TPS1FN, (-)-limonene synthase TPS1FN, chloroplastic (A0A1V0QSF9; physiological direction left-to-right; experimental; PMID:28355238); TPS5FN, Myrcene synthase TPS5FN (A0A1V0QSG0; physiological direction left-to-right; experimental; PMID:28355238); TPS2FN, (+)-alpha-pinene synthase TPS2FN (A0A1V0QSH2; physiological direction left-to-right; experimental; PMID:28355238); TPS1, (-)-limonene synthase TPS1, chloroplastic (A7IZZ1; physiological direction left-to-right; experimental; PMID:31138625); TPS2, (+)-alpha-pinene synthase TPS2, chloroplastic (A7IZZ2; physiological direction left-to-right; experimental)
- Picea sitchensis (Sitka spruce) (Pinus sitchensis): TPS-Lim, (-)-limonene synthase, chloroplastic (Q20HU7; physiological direction left-to-right; experimental; PMID:16415217)
- Pinus banksiana (Jack pine) (Pinus divaricata): TPS-Aterp, Alpha terpineol synthase, chloroplastic (R9QMR5; physiological direction left-to-right; experimental; PMID:23679205)
- Santalum album (Indian sandalwood): MonoTPS1, (+)-alpha-terpineol synthase (F6M8I0; physiological direction left-to-right; experimental; PMID:18541135)
- Solanum lycopersicum (Tomato) (Lycopersicon esculentum): TPS3, (-)-camphene/tricyclene synthase, chloroplastic (G1JUH1; experimental; PMID:21813655)
- Zea mays (Maize): TPS26, Alpha-terpineol synthase, chloroplastic (A0A1D6LTV0; physiological direction left-to-right; experimental; PMID:18218975); TPS11, (S)-beta-macrocarpene synthase (Q1EG72; physiological direction left-to-right; experimental; PMID:18524777); TPS6, (S)-beta-macrocarpene synthase (Q5GJ60; physiological direction left-to-right; experimental; PMID:18524777)

Literature: PMID:18218975, PMID:8226816, PMID:9268308, PMID:10441373, PMID:21813655, PMID:8806736
